Equation: (3R)-beta-phenylalanine + ATP + CoA = (3R)-3-amino-3-phenylpropanoyl-CoA + AMP + diphosphate
Left side:
- (3R)-beta-phenylalanine [(R)-3-ammonio-3-phenylpropanoate]: CHEBI:67158; formula C9H11NO2, charge 0; SMILES [NH3+][C@H](CC(=O)[O-])c1ccccc1
- ATP [ATP(4−)]: CHEBI:30616; formula C10H12N5O13P3, charge -4; SMILES Nc1ncnc2c1ncn2[C@@H]1O[C@H](COP(=O)([O-])OP(=O)([O-])OP(=O)([O-])[O-])[C@@H](O)[C@H]1O
- CoA [coenzyme A(4−)]: CHEBI:57287; formula C21H32N7O16P3S, charge -4; SMILES CC(C)(COP(=O)([O-])OP(=O)([O-])OC[C@H]1O[C@@H](n2cnc3c(N)ncnc32)[C@H](O)[C@@H]1OP(=O)([O-])[O-])[C@@H](O)C(=O)NCCC(=O)NCCS
Right side:
- (3R)-3-amino-3-phenylpropanoyl-CoA [(3R)-3-ammonio-3-phenylpropanoyl-CoA(3−)]: CHEBI:79188; formula C30H42N8O17P3S, charge -3; SMILES CC(C)(COP(=O)([O-])OP(=O)([O-])OC[C@H]1O[C@@H](n2cnc3c(N)ncnc32)[C@H](O)[C@@H]1OP(=O)([O-])[O-])[C@@H](O)C(=O)NCCC(=O)NCCSC(=O)C[C@@H]([NH3+])c1ccccc1
- AMP [adenosine 5'-monophosphate(2−)]: CHEBI:456215; formula C10H12N5O7P, charge -2; SMILES Nc1ncnc2c1ncn2[C@@H]1O[C@H](COP(=O)([O-])[O-])[C@@H](O)[C@H]1O
- diphosphate [diphosphate(3−)]: CHEBI:33019; formula HO7P2, charge -3; SMILES O=P([O-])([O-])OP(=O)([O-])O
Reaction SMILES (left to right): [NH3+][C@H](CC(=O)[O-])C1=CC=CC=C1.NC1=NC=NC2=C1N=CN2[C@@H]1O[C@H](COP(=O)([O-])OP(=O)([O-])OP(=O)([O-])[O-])[C@@H](O)[C@H]1O.CC(C)(COP(=O)([O-])OP(=O)([O-])OC[C@H]1O[C@@H](N2C=NC3=C2N=CN=C3N)[C@H](O)[C@@H]1OP(=O)([O-])[O-])[C@@H](O)C(=O)NCCC(=O)NCCS>>CC(C)(COP(=O)([O-])OP(=O)([O-])OC[C@H]1O[C@@H](N2C=NC3=C2N=CN=C3N)[C@H](O)[C@@H]1OP(=O)([O-])[O-])[C@@H](O)C(=O)NCCC(=O)NCCSC(=O)C[C@@H]([NH3+])C1=CC=CC=C1.NC1=NC=NC2=C1N=CN2[C@@H]1O[C@H](COP(=O)([O-])[O-])[C@@H](O)[C@H]1O.O=P([O-])([O-])OP(=O)([O-])O
Status: approved, chemically balanced.

Enzymes curated in Swiss-Prot (3 proteins, 3 organisms):
- Penicillium rubens (strain ATCC 28089 / DSM 1075 / NRRL 1951 / Wisconsin 54-1255) (Penicillium chrysogenum): Pc21g20650 (B6HL15; physiological direction left-to-right; experimental; PMID:21334330)
- Taxus baccata (English yew): PCL (A0A0E3JHZ7; physiological direction left-to-right; experimental; PMID:25899320)
- Taxus chinensis (Chinese yew) (Taxus wallichiana var. chinensis): PCL (A0AA38KJ08; physiological direction left-to-right; experimental; PMID:37897038)

Literature: PMID:21334330, PMID:37897038

Enzyme classification: EC 6.2.1.78, (3R)-beta-phenylalanine--CoA ligase
Cross-references: MetaCyc RXN-13485; KEGG R13496
Comment: Multi-step reaction: RHEA:89075 and RHEA:89079
Rhea entry RHEA:86359.
